2,4-diacetylphloroglucinol hydrolase
Rhea reaction RHEA:59184

Enzyme classification: EC 3.7.1.24, 2,4-diacetylphloroglucinol hydrolase
Equation: 2,4-diacetylphloroglucinol + H2O = 2-acetylphloroglucinol + acetate
Left side:
- 2,4-diacetylphloroglucinol [2,4-diacetylphloroglucinol(1−)]: CHEBI:140662; formula C10H9O5, charge -1; SMILES CC(=O)c1c([O-])cc(O)c(C(C)=O)c1O
- H2O [water]: CHEBI:15377; formula H2O, charge 0; SMILES O
Right side:
- 2-acetylphloroglucinol [2',4',6'-trihydroxyacetophenone]: CHEBI:64344; formula C8H8O4, charge 0; SMILES CC(=O)c1c(O)cc(O)cc1O
- acetate: CHEBI:30089; formula C2H3O2, charge -1; SMILES CC(=O)[O-]
Reaction SMILES (left to right): CC(=O)C1=C([O-])C=C(O)C(C(C)=O)=C1O.[H]O[H]>>CC(=O)C1=C(O)C=C(O)C=C1O.CC(=O)[O-]
Status: approved, chemically balanced.
Cross-references: MetaCyc RXN-19598

Enzymes curated in Swiss-Prot (4 proteins, 4 organisms):
- Pseudomonas fluorescens: phlG, 2,4-diacetylphloroglucinol hydrolase (A0A2K9M484; experimental; PMID:32152338)
- Pseudomonas fluorescens (strain ATCC BAA-477 / NRRL B-23932 / Pf-5): phlG, 2,4-diacetylphloroglucinol hydrolase (Q4K423; experimental; PMID:20018877)
- Pseudomonas protegens (strain DSM 19095 / LMG 27888 / CFBP 6595 / CHA0): phlG, 2,4-diacetylphloroglucinol hydrolase (A0A2C9EVE6; experimental; PMID:16391073)
- Pseudomonas sp: phlG, 2,4-diacetylphloroglucinol hydrolase (F7J5X9; experimental; PMID:22790955)

Literature: PMID:20018877, PMID:25664803, PMID:16391073, PMID:22790955
